Organism: Saccharomyces cerevisiae S288C
Source: Saccharomyces Genome Database

Activated targets (1):
- RIF1 (YBR275C), DNA-binding protein RIF1: Western blot

Regulator: PFA4
Regulator gene: YOL003C, palmitoyltransferase PFA4
